Organism: Homo sapiens
Location: Membrane; Multi-pass membrane protein
General function: Involved in inward rectifier potassium channel activity
Specific function: This receptor is controlled by G proteins. Inward rectifier potassium channels are characterized by a greater tendency to allow potassium to flow into the cell rather than out of it. Their voltage dependence is regulated by the concentration of extracellular potassium; as external potassium is raised, the voltage range of the channel opening shifts to more positive voltages. The inward rectification is mainly due to the blockage of outward current by internal magnesium
Domains: IRK (PF01007)

Associated metabolites
Magnesium; Ethanol (PMID 19342616, 24145411)

Gene Ontology
Component: membrane; cell part
Function: transmembrane transporter activity; substrate-specific transmembrane transporter activity; ion transmembrane transporter activity; ion channel activity; cation channel activity; potassium channel activity; voltage-gated potassium channel activity; inward rectifier potassium channel activity; g-protein activated inward rectifier potassium channel activity; transporter activity
Process: potassium ion transport; monovalent inorganic cation transport; cation transport; ion transport; transport; establishment of localization

References
PMID 16710414, PMID 10659995, PMID 10913335

Protein: G protein-activated inward rectifier potassium channel 3 (gene KCNJ9, UniProt Q92806, HMDBP08746, locus 1q23.2); also called GIRK-3, Inward rectifier K(+) channel Kir3.3, Potassium channel, inwardly rectifying subfamily J member 9